EC 3.1.1.8: cholinesterase (BRENDA) (part 15 of 26)
Reaction: an acylcholine + H2O = choline + a carboxylate

IC50 (continued):
- 0.00006 mM for 3-oxo-N-[2-(1,2,3,4-tetrahydroacridin-9-ylamino)ethyl]butanamide (pH 8.0, 37°C); Equus caballus [Liu 2017]
- 0.0000637 mM for 2-(3-methylphenyl)-4H-chromen-4-one (pH 8.0, 37°C); Homo sapiens [Rizzo 2009]
- 0.0000652 mM for 6-methoxy-2-(3-methylphenyl)-4H-chromen-4-one (pH 8.0, 37°C); Homo sapiens [Rizzo 2009]
- 0.000067 mM for (+/-)-N-((1-(2,3-dihydro-1H-inden-2-yl)piperidin-3-yl)methyl)-1-naphthamide (pH 8.0, 25°C); Homo sapiens [Kosak 2018]
- 0.000068 mM for N-ethyl-N-(4-[[10-(pyrrolidin-1-yl)decyl]oxy]benzyl)ethanamine (pH and temperature not specified in the publication); Equus caballus [Yu 2010]
- 0.00007 mM for eserine (head enzyme, pH 7.4, temperature not specified in the publication); Gambusia yucatana [Rodriguez-Fuentes 2016]
- 0.0000702 mM for 2-(4-methylphenyl)-4H-chromen-4-one (pH 8.0, 37°C); Homo sapiens [Rizzo 2009]
- 0.000072 mM for (2xi)-1,4:3,6-dianhydro-2-O-(benzylcarbamoyl)-5-O-(2-methylbutanoyl)-D-arabino-hexitol (pH 7.4, 37°C); Homo sapiens [Carolan 2008]
- 0.000072 mM for 6,7-dimethoxy-2-(3-methylphenyl)-4H-chromen-4-one (pH 8.0, 37°C); Homo sapiens [Rizzo 2009]
- 0.0000723 mM for 7-methoxy-3-(4-methylphenyl)-2H-chromen-2-one (pH 8.0, 37°C); Homo sapiens [Rizzo 2009]
- 0.0000727 mM for N,N-bis(3-(8,9,10,11-tetrahydro-6H-azocino[2,1-b]quinazolin-13(7H)-ylideneamino)propyl)acetamide (in 100 mM potassium dihydrogen phosphate buffer, pH 8.0, at 25°C); Equus caballus [Chen 2011]
- 0.000073 mM for (2xi)-1,4:3,6-dianhydro-2-O-(benzylcarbamoyl)-5-O-[(2H-chromen-2-yloxy)carbonyl]-D-arabino-hexitol (pH 7.4, 37°C); Homo sapiens [Carolan 2008]
- 0.000076 mM for (13Z,13'Z)-N,N'-heptane-1,7-diylbis(6,7,8,9,10,11-hexahydro-13H-azocino[2,1-b]quinazolin-13-imine) (pH and temperature not specified in the publication); Equus caballus [Chen 2011]
- 0.0000762 mM for 3-methoxy-6-methyl-9H-xanthen-9-one (pH 8.0, 37°C); Homo sapiens [Rizzo 2009]
- 0.000078 mM for 9-O-[3-(naphthalene-2-ylthio)butyl]-berberine bromide (in 0.1 M KH2PO4/K2HPO4 buffer (pH 8.0), at 37°C); Equus caballus [Huang 2010]
- 0.000078 mM for N-ethyl-N-(4-[[10-(piperidin-1-yl)decyl]oxy]benzyl)ethanamine (pH and temperature not specified in the publication); Equus caballus [Yu 2010]
- 0.000079 mM for (3aS)-3a,8-dimethyl-1-(2-phenylethyl)-1,2,3,3a,8,8a-hexahydropyrrolo[2,3-b]indol-5-yl [4-(dimethylamino)phenyl]carbamate (pH not specified in the publication, at 37°C); Mus musculus [Takahashi 2010]
- 0.0000793 mM for 3-methyl-2-(4-methylphenyl)-4H-chromen-4-one (pH 8.0, 37°C); Homo sapiens [Rizzo 2009]
- 0.00008 mM for 2-[[(2Z)-2-[[(2-methoxyphenyl)carbonyl]amino]-3-phenylprop-2-enoyl]oxy]-N,N,N-trimethylethanaminium (pH 7.6, 25°C); Homo sapiens [Grigoryan 2008b]
- 0.00008 mM for 3-[8-(benzylmethylamino)octyloxy]xanthen-9-one; Homo sapiens [Piazzi 2007]
- 0.0000807 mM for 3-(3-methylphenyl)-2H-chromen-2-one (pH 8.0, 37°C); Homo sapiens [Rizzo 2009]
- 0.0000813 mM for N1-(2,3-dihydropyrrolo[2,1-b]quinazolin-9(1H)-ylidene)-N4-(3-(2,3-dihydropyrrolo[2,1-b]quinazolin-9(1H)-ylideneamino)propyl)-N4-methylbutane-1,4-diamine (in 100 mM potassium dihydrogen phosphate buffer, pH 8.0, at 25°C); Equus caballus [Chen 2011]
- 0.0000815 mM for 6-methoxy-3-(3-methylphenyl)-2H-chromen-2-one (pH 8.0, 37°C); Homo sapiens [Rizzo 2009]
- 0.000083 mM for (3aS)-3a,8-dimethyl-1-(2-phenylethyl)-1,2,3,3a,8,8a-hexahydropyrrolo[2,3-b]indol-5-yl (4-methoxyphenyl)carbamate (pH not specified in the publication, at 37°C); Mus musculus [Takahashi 2010]
- 0.000088 mM for (2xi)-1,4:3,6-dianhydro-2-O-(benzylcarbamoyl)-5-O-[[(pyridin-4-ylcarbonyl)oxy]carbonyl]-D-arabino-hexitol (pH 7.4, 37°C); Homo sapiens [Carolan 2008]
- 0.000088 mM for (9E,9'E)-N,N'-hexane-1,6-diylbis(2,3-dihydropyrrolo[2,1-b]quinazolin-9(1H)-imine) (pH and temperature not specified in the publication); Equus caballus [Chen 2011]
- 0.00009 mM for eserine (muscle enzyme, pH 7.4, temperature not specified in the publication); Gambusia yucatana [Rodriguez-Fuentes 2016]
- 0.000091 mM for 6-methoxy-2-(4-methylphenyl)-4H-chromen-4-one (pH 8.0, 37°C); Homo sapiens [Rizzo 2009]
- 0.000097 mM for (3aS)-3a,8-dimethyl-1-(2-phenylethyl)-1,2,3,3a,8,8a-hexahydropyrrolo[2,3-b]indol-5-yl (3,4-dimethoxyphenyl)carbamate (pH not specified in the publication, at 37°C); Mus musculus [Takahashi 2010]
- 0.0001 mM for (3aS)-3a,8-dimethyl-1-(2-phenylethyl)-1,2,3,3a,8,8a-hexahydropyrrolo[2,3-b]indol-5-yl 1,3-benzodioxol-5-ylcarbamate (pH not specified in the publication, at 37°C); Mus musculus [Takahashi 2010]
- 0.0001 mM for 3-[10-(benzylmethylamino)decyloxy]xanthen-9-one; Homo sapiens [Piazzi 2007]
- 0.0001 mM for 3-[9-(benzylmethylamino)nonyloxy]xanthen-9-one; Homo sapiens [Piazzi 2007]
- 0.0001 mM for eserine (pH 7.4, 22°C, female fish); Pleuronichthys verticalis [Rodriguez-Fuentes 2008]
- 0.000107 mM for 7-methoxy-2-(4-methylphenyl)-4H-chromen-4-one (pH 8.0, 37°C); Homo sapiens [Rizzo 2009]
- 0.00011 mM for 3,3'-[octane-1,8-diylbis(oxy)]bis(7-methyl-5,8,9,13b-tetrahydro-6H-isoquinolino[1,2-a]isoquinolinium) diiodide (pH and temperature not specified in the publication); Equus caballus [Schulze 2010]
- 0.00011 mM for Aldicarb (inhibition of propionylthiocholine esterase activity, pH 8.0, 25°C); Diopatra neapolitana [Mennillo 2017]
- 0.000113 mM for 2,3-dimethoxy-6-methyl-9H-xanthen-9-one (pH 8.0, 37°C); Homo sapiens [Rizzo 2009]
- 0.00012 mM for 3-[11-(benzylmethylamino)undecyloxy]xanthen-9-one; Homo sapiens [Piazzi 2007]
- 0.00012 mM for 7-methoxy-N-octyl-1,2,3,4-tetrahydroacridin-9-amine hydrochloride (pH and temperature not specified in the publication); Homo sapiens [Korabecny 2010]
- 0.0001221 mM for 2-acetamido-N-(4-(8,9,10,11-tetrahydro-6H-azocino-[2,1-b]quinazolin-13(7H)-ylideneamino)butyl)-N-(3-(8,9,10,-11-tetrahydro-6H-azocino[2,1-b]quinazolin-13(7H)-ylideneamino)propyl)acetamide (in 100 mM potassium dihydrogen phosphate buffer, pH 8.0, at 25°C); Equus caballus [Chen 2011]
- 0.000137 mM for (2x)-1,4:3,6-dianhydro-2-O-(benzylcarbamoyl)-5-O-([[(2E)-3-phenylprop-2-enoyl]oxy]carbonyl)-D-arabino-hexitol (pH 7.4, 37°C); Homo sapiens [Carolan 2008]
- 0.00014 mM for 1,5-bis-(4-allyldimethyl-ammoniumphenyl)-pentan-3-one dibromide (muscle enzyme, pH 7.4, temperature not specified in the publication); Gambusia yucatana [Rodriguez-Fuentes 2016]
- 0.00014 mM for 3,3'-[butane-1,4-diylbis(oxy)]bis(7-methyl-5,6,7,8,9,14-hexahydrodibenzo[d,g]azecine) (pH and temperature not specified in the publication); Equus caballus [Schulze 2010]
- 0.00015 mM for 2-[[(2Z)-2-[[(2-methoxyphenyl)carbonyl]amino]-3-phenylprop-2-enoyl]oxy]-N,N,N-trimethylethanaminium iodide (pH 7.6, 25°C); Homo sapiens [Grigoryan 2008b]
- 0.00015 mM for 3,3'-[propane-1,3-diylbis(oxy)]bis(5,8,9,13b-tetrahydro-6H-isoquinolino[1,2-a]isoquinoline) (pH and temperature not specified in the publication); Equus caballus [Schulze 2010]
- 0.00015 mM for 3-[12-(benzylmethylamino)dodecyloxy]xanthen-9-one; Homo sapiens [Piazzi 2007]
- 0.000159 mM for 1,5-bis-(4-allyldimethyl-ammoniumphenyl)-pentan-3-one dibromide (pH 7.4, 22°C, female fish); Pleuronichthys verticalis [Rodriguez-Fuentes 2008]
- 0.00016 mM for 3,3'-[propane-1,3-diylbis(oxy)]bis(7-methyl-5,8,9,13b-tetrahydro-6H-isoquinolino[1,2-a]isoquinolinium) diiodide (pH and temperature not specified in the publication); Equus caballus [Schulze 2010]
- 0.00016 mM for 3-oxo-N-[3-(1,2,3,4-tetrahydroacridin-9-ylamino)propyl]butanamide (pH 8.0, 37°C); Equus caballus [Liu 2017]
- 0.00017 mM for 2-[(5-acetyl-6-methyl-4-phenyl-1,4-dihydropyrimidin-2-yl)sulfanyl]-N-phenylacetamide (pH and temperature not specified in the publication); Equus caballus [Sultana 2017]
- 0.00019 mM for N-ethyl-N-(4-[[10-(4-ethylpiperazin-1-yl)decyl]oxy]benzyl)ethanamine (pH and temperature not specified in the publication); Equus caballus [Yu 2010]
- 0.000197 mM for N1-methyl-N3-(8,9,10,11-tetrahydro-6H-azocino[2,1-b]quinazolin-13(7H)-ylidene)-N1-(3-(8,9,10,11-tetrahydro-6Hazocino[2,1-b]quinazolin-13(7H)-ylideneamino)propyl)propane-1,3-diamine (in 100 mM potassium dihydrogen phosphate buffer, pH 8.0, at 25°C); Equus caballus [Chen 2011]
- 0.0002 mM for 2-(4-hydroxybenzyl)-3-oxo-N-[6-(1,2,3,4-tetrahydroacridin-9-ylamino)hexyl]butanamide (pH 8.0, 37°C); Equus caballus [Liu 2017]
- 0.0002 mM for eserine (inhibition of propionylthiocholine esterase activity, pH 8.0, 25°C); Diopatra neapolitana [Mennillo 2017]
- 0.00021 mM for 3,3'-[octane-1,8-diylbis(oxy)]bis(7-methyl-5,6,7,8,9,14-hexahydrodibenzo[d,g]azecine) (pH and temperature not specified in the publication); Equus caballus [Schulze 2010]
- 0.00022 mM for 2-(4-hydroxy-3-methoxybenzyl)-3-oxo-N-[6-(1,2,3,4-tetrahydroacridin-9-ylamino)hexyl]butanamide (pH 8.0, 37°C); Equus caballus [Liu 2017]
- 0.00022 mM for 3-oxo-N-[5-(1,2,3,4-tetrahydroacridin-9-ylamino)pentyl]butanamide (pH 8.0, 37°C); Equus caballus [Liu 2017]
- 0.00023 mM for (+/-)-N-((1-benzylpiperidin-3-yl)methyl)-N-(2-methoxyethyl)-2-naphthamide (pH 8.0, 25°C); Homo sapiens [Kosak 2018]
- 0.00023 mM for 1,2-dimethyl-beta-carbolin-2-ium iodide (pH and temperature not specified in the publication); Equus caballus [Torres 2012]
- 0.00023 mM for methomyl (inhibition of propionylthiocholine esterase activity, pH 8.0, 25°C); Diopatra neapolitana [Mennillo 2017]
- 0.00023 mM for N,N-dibutyl-6-[4-[(diethylamino)methyl]phenoxy]hexan-1-amine (pH and temperature not specified in the publication); Equus caballus [Yu 2010]
- 0.000231 mM for 1,3-di(berberine-9-O-yl)propane dibromide (in 0.1 M KH2PO4/K2HPO4 buffer (pH 8.0), at 37°C); Equus caballus [Huang 2010]
- 0.00026 mM for demethyldebromoflustramine B; Homo sapiens [Rivera-Becerril 2008]
- 0.000267 mM for N,N-bis(3-(2,3-dihydropyrrolo[2,1-b]quinazolin-9(1H)-ylideneamino)propyl) acetamide (in 100 mM potassium dihydrogen phosphate buffer, pH 8.0, at 25°C); Equus caballus [Chen 2011]
- 0.00027 mM for carbofuran (inhibition of propionylthiocholine esterase activity, pH 8.0, 25°C); Diopatra neapolitana [Mennillo 2017]
- 0.00028 mM for physostigmine (pH not specified in the publication, at 37°C); Mus musculus [Takahashi 2010]
- 0.000295 mM for 6,7-dimethoxy-3-(4-methylphenyl)-2H-chromen-2-one (pH 8.0, 37°C); Homo sapiens [Rizzo 2009]
- 0.00031 mM for 3-oxo-N-[(1,2,3,4-tetrahydroacridin-9-ylamino)methyl]butanamide (pH 8.0, 37°C); Equus caballus [Liu 2017]
- 0.00032 mM for 3-[7-[ethyl-(2-methoxybenzyl)amino]heptyloxy]-xanthen-9-one; Homo sapiens [Piazzi 2007]
- 0.00033 mM for paraoxon (pH 7.4, 22°C, small fish); Parophrys vetulus [Rodriguez-Fuentes 2008]
- 0.000334 mM for (2xi)-1,4:3,6-dianhydro-2-O-(benzylcarbamoyl)-5-O-(cyclopropylcarbonyl)-D-arabino-hexitol (pH 7.4, 37°C); Homo sapiens [Carolan 2008]
- 0.00034 mM for (-)-N1-phenethylnorphenserine (pH not specified in the publication, at 37°C); Mus musculus [Takahashi 2010]
- 0.00034 mM for 4-[(4-[[8-(1H-indol-1-yl)octyl]amino]piperidin-1-yl)methyl]phenol (pH 8.0, 25°C); Equus caballus [Wieckowska 2015]
- 0.00036 mM for (2xi)-1,4:3,6-dianhydro-2-O-(benzylcarbamoyl)-5-O-([[(trifluoromethyl)sulfonyl]oxy]carbonyl)-D-arabino-hexitol (pH 7.4, 37°C); Homo sapiens [Carolan 2008]
- 0.00036 mM for 7-methoxy-N-nonyl-1,2,3,4-tetrahydroacridin-9-amine hydrochloride (1:1) (pH and temperature not specified in the publication); Homo sapiens [Korabecny 2010]
- 0.00037 mM for (3aS)-3a,8-dimethyl-1-(2-phenylethyl)-1,2,3,3a,8,8a-hexahydropyrrolo[2,3-b]indol-5-yl (4-chlorophenyl)carbamate (pH not specified in the publication, at 37°C); Mus musculus [Takahashi 2010]
- 0.00037 mM for 1,5-bis-(4-allyldimethyl-ammoniumphenyl)-pentan-3-one dibromide (head enzyme, pH 7.4, temperature not specified in the publication); Gambusia yucatana [Rodriguez-Fuentes 2016]
- 0.00037 mM for rivastigmine (pH 8.0, 25°C); Homo sapiens [Kosak 2018]
- 0.00039 mM for 2-(4-hydroxybenzyl)-3-oxo-N-[4-(1,2,3,4-tetrahydroacridin-9-ylamino)butyl]butanamide (pH 8.0, 37°C); Equus caballus [Liu 2017]
- 0.00039 mM for 2-[[5-acetyl-6-methyl-4-(4-phenoxyphenyl)-1,4-dihydropyrimidin-2-yl]sulfanyl]-N-phenylacetamide (pH and temperature not specified in the publication); Equus caballus [Sultana 2017]
- 0.00041 mM for (+/-)-6-bromo-N-((1-(2,3-dihydro-1H-inden-2-yl)-piperidin-3-yl)methyl)-N-(2-methoxyethyl)-2-naphthamide (pH 8.0, 25°C); Homo sapiens [Kosak 2018]
- 0.00043 mM for (3aS)-3a,8-dimethyl-1-(2-phenylethyl)-1,2,3,3a,8,8a-hexahydropyrrolo[2,3-b]indol-5-yl (4-tert-butylphenyl)carbamate (pH not specified in the publication, at 37°C); Mus musculus [Takahashi 2010]
- 0.00048 mM for Aldicarb (pH 7.4, 22°C, small fish); Parophrys vetulus [Rodriguez-Fuentes 2008]
- 0.0005 mM for 5,7,8,13-tetrahydroindolo [2',3':3,4]pyrido[2,1-b]quinazoline; Equus caballus [Loizzo 2008]
- 0.00052 mM for 4-[(4-[[6-(1H-indol-1-yl)hexyl]amino]piperidin-1-yl)methyl]phenol (pH 8.0, 25°C); Equus caballus [Wieckowska 2015]
- 0.000531 mM for 1,2-di(berberine-9-O-yl)ethane dibromide (in 0.1 M KH2PO4/K2HPO4 buffer (pH 8.0), at 37°C); Equus caballus [Huang 2010]
- 0.00054 mM for (-)-N1-phenethylnorcymserine (pH not specified in the publication, at 37°C); Mus musculus [Takahashi 2010]
- 0.0005471 mM for N1-(2,3-dihydropyrrolo[2,1-b]quinazolin-9(1H)-ylidene)-N3-(3-(2,3-dihydropyrrolo[2,1-b]quinazolin-9(1H)-ylideneamino)propyl)-N3-methylpropane-1,3-diamine (in 100 mM potassium dihydrogen phosphate buffer, pH 8.0, at 25°C); Equus caballus [Chen 2011]
- 0.000548 mM for 9-O-[3-(naphthalene-2-ylthio)propyl]-berberine bromide (in 0.1 M KH2PO4/K2HPO4 buffer (pH 8.0), at 37°C); Equus caballus [Huang 2010]
- 0.00057 mM for (2xi)-1,4:3,6-dianhydro-2-O-(benzylcarbamoyl)-5-O-[[(pyridin-3-ylcarbonyl)oxy]carbonyl]-D-arabino-hexitol (pH 7.4, 37°C); Homo sapiens [Carolan 2008]
- 0.00058 mM for (3aS)-3a,8-dimethyl-1-(2-phenylethyl)-1,2,3,3a,8,8a-hexahydropyrrolo[2,3-b]indol-5-yl naphthalen-2-ylcarbamate (pH not specified in the publication, at 37°C); Mus musculus [Takahashi 2010]
- 0.00058 mM for amberboin (pH and temperature not specified in the publication); Homo sapiens [Elsebai 2018]
- 0.0006 mM for 2-(dimethylamino)ethyl (2Z)-2-[[(2-methoxyphenyl)carbonyl]amino]-3-phenylprop-2-enoate (pH 7.6, 25°C); Homo sapiens [Grigoryan 2008b]
- 0.000632 mM for (+/-)-N-((1-(benzo[d]thiazol-2-ylmethyl)piperidin-3-yl)methyl)-2-naphthamide (pH 8.0, 25°C); Homo sapiens [Kosak 2018]
- 0.000637 mM for 2-ethyl-1-methyl-beta-carbolin-2-ium iodide (pH and temperature not specified in the publication); Equus caballus [Torres 2012]
- 0.000639 mM for 1,4:3,6-dianhydro-2-O-nitro-5-O-(propylcarbamoyl)-D-threo-hexitol (pH 7.4, 37°C); Homo sapiens [Carolan 2008]
- 0.000669 mM for (2xi)-1,4:3,6-dianhydro-2-O-(benzylcarbamoyl)-5-O-[(3,4-dihydroxyphenyl)carbonyl]-D-arabino-hexitol (pH 7.4, 37°C); Homo sapiens [Carolan 2008]
- 0.00067 mM for N-ethyl-N-(4-[[5-(piperidin-1-yl)pentyl]oxy]benzyl)ethanamine (pH and temperature not specified in the publication); Equus caballus [Yu 2010]
- 0.00068 mM for 3,3'-[octane-1,8-diylbis(oxy)]bis(5,8,9,13b-tetrahydro-6H-isoquinolino[1,2-a]isoquinoline) (pH and temperature not specified in the publication); Equus caballus [Schulze 2010]
- 0.0007 mM for (2xi)-1,4:3,6-dianhydro-2-O-(benzylcarbamoyl)-5-O-[(pentanoyloxy)carbonyl]-D-arabino-hexitol (pH 7.4, 37°C); Homo sapiens [Carolan 2008]
- 0.0007 mM for eserine (pH 7.4, 22°C, male fish); Pleuronichthys verticalis [Rodriguez-Fuentes 2008]
- 0.000702 mM for N-((1-benzylpiperidin-4-yl)methyl)-N-(2-methoxyethyl)-2-naphthamide (pH 8.0, 25°C); Homo sapiens [Kosak 2018]
- 0.00071 mM for N-ethyl-N-[4-[4-(piperidin-1-yl)butoxy]benzyl]ethanamine (pH and temperature not specified in the publication); Equus caballus [Yu 2010]
- 0.00072 mM for 2-(8-[[1-(3-chlorobenzyl)piperidin-4-yl]amino]octyl)-1H-isoindole-1,3(2H)-dione (pH 8.0, 25°C); Equus caballus [Wieckowska 2015]
- 0.00075 mM for 1-(2-fluorobenzyl)-N-[8-(1H-indol-1-yl)octyl]piperidin-4-amine (pH 8.0, 25°C); Equus caballus [Wieckowska 2015]
- 0.0008 mM for 1,1'-(naphthalene-2,7-diyldimethanediyl)dipyridinium dibromide; Homo sapiens [Musilek 2010]
- 0.0008 mM for 3-[7-(benzylmethylamino)-heptyloxy]xanthen-9-one; Homo sapiens [Piazzi 2007]
- 0.0008 mM for neostigmine; Homo sapiens [Musilek 2010]
- 0.00081 mM for 2-(8-[[1-(4-hydroxybenzyl)piperidin-4-yl]amino]octyl)-1H-isoindole-1,3(2H)-dione (pH 8.0, 25°C); Equus caballus [Wieckowska 2015]
- 0.00083 mM for 1-(2-fluorobenzyl)-N-[6-(1H-indol-1-yl)hexyl]piperidin-4-amine (pH 8.0, 25°C); Equus caballus [Wieckowska 2015]
- 0.00083 mM for 2-(4-hydroxybenzyl)-3-oxo-N-[3-(1,2,3,4-tetrahydroacridin-9-ylamino)propyl]butanamide (pH 8.0, 37°C); Equus caballus [Liu 2017]
- 0.000894 mM for 1,4:3,6-dianhydro-2-O-(butylcarbamoyl)-5-O-nitro-D-threo-hexitol (pH 7.4, 37°C); Homo sapiens [Carolan 2008]
- 0.0009 mM for 2-[[(2Z)-2-[[(2-bromophenyl)carbonyl]amino]-3-phenylprop-2-enoyl]oxy]-N,N,N-trimethylethanaminium iodide (pH 7.6, 25°C); Homo sapiens [Grigoryan 2008b]
- 0.00092 mM for 3,3'-[dodecane-1,12-diylbis(oxy)]bis(5,8,9,13b-tetrahydro-6H-isoquinolino[1,2-a]isoquinoline) (pH and temperature not specified in the publication); Equus caballus [Schulze 2010]
- 0.00093 mM for 1-benzyl-N-[8-(1H-indol-1-yl)octyl]piperidin-4-amine (pH 8.0, 25°C); Equus caballus [Wieckowska 2015]
- 0.00093 mM for 3-[7-[(2-methoxybenzyl)methylamino]heptyloxy]-xanthen-9-one; Homo sapiens [Piazzi 2007]
- 0.00097 mM for 4,4'-(3-oxopentane-1,5-diyl)bis(N,N-dimethyl-N-prop-2-en-1-ylanilinium) dibromide (pH 7.4, 22°C, small fish); Parophrys vetulus [Rodriguez-Fuentes 2008]
- 0.00098 mM for (2xi)-1,4:3,6-dianhydro-2-O-(benzylcarbamoyl)-5-O-[(propanoyloxy)carbonyl]-D-arabino-hexitol (pH 7.4, 37°C); Homo sapiens [Carolan 2008]
- 0.00098 mM for (3aS)-3a,8-dimethyl-1-(2-phenylethyl)-1,2,3,3a,8,8a-hexahydropyrrolo[2,3-b]indol-5-yl (4-butylphenyl)carbamate (pH not specified in the publication, at 37°C); Mus musculus [Takahashi 2010]
- 0.00099 mM for huprine 19 (pH 7.0, 25°C, recombinant enzyme); Homo sapiens [Lockridge 2018]
- 0.001 mM for 3-[7-[methyl-(2,3,4-trimethoxybenzyl)amino]-heptyloxy]xanthen-9-one; Homo sapiens [Piazzi 2007]
- 0.001 mM for Aldicarb (pH 7.4, 22°C, male fish); Pleuronichthys verticalis [Rodriguez-Fuentes 2008]
- 0.001 mM for N-hexyl-7-methoxy-1,2,3,4-tetrahydroacridin-9-amine (pH and temperature not specified in the publication); Homo sapiens [Korabecny 2010]
- 0.00101 mM for 9-O-[(3-oxo-3-p-methoxyamino)propyl]-berberine bromide (in 0.1 M KH2PO4/K2HPO4 buffer (pH 8.0), at 37°C); Equus caballus [Huang 2010]
- 0.00102 mM for tetraisopropyl diphosphoramide (pH 7.4, 22°C, large fish); Parophrys vetulus [Rodriguez-Fuentes 2008]
- 0.00108 mM for 1-benzyl-N-[5-(2,3-dihydro-1H-indol-1-yl)pentyl]piperidin-4-amine (pH 8.0, 25°C); Equus caballus [Wieckowska 2015]
- 0.0011 mM for (3aS)-3a,8-dimethyl-1-(2-phenylethyl)-1,2,3,3a,8,8a-hexahydropyrrolo[2,3-b]indol-5-yl biphenyl-4-ylcarbamate (pH not specified in the publication, at 37°C); Mus musculus [Takahashi 2010]
- 0.0011 mM for 2-(dimethylamino)ethyl (2Z)-2-[[(2-bromophenyl)carbonyl]amino]-3-phenylprop-2-enoate (pH 7.6, 25°C); Homo sapiens [Grigoryan 2008b]
- 0.0011 mM for 9-O-[3-(naphthalen-2-yloxy)butyl]-berberine bromide (in 0.1 M KH2PO4/K2HPO4 buffer (pH 8.0), at 37°C); Equus caballus [Huang 2010]
- 0.0011 mM for buxoviricine; Equus caballus [Loizzo 2008]
- 0.00111 mM for 9-O-[3-(3-methyl pyridinium bromide)propyl]-berberine bromide (in 0.1 M KH2PO4/K2HPO4 buffer (pH 8.0), at 37°C); Equus caballus [Huang 2010]
- 0.0012 mM for 10-N-demethyl-10-N-(12-(4-(piperidin-1-ylmethyl)-phenoxy)dodecan-1-yl)-galanthamine (pH 7.4, 37°C); Rattus norvegicus [Jia 2008]
- 0.0012 mM for 6-methoxy-1,2-dimethyl-9H-beta-carbolin-2-ium iodide (pH and temperature not specified in the publication); Equus caballus [Torres 2012]
- 0.00125 mM for salignarine-C; Equus caballus [Loizzo 2008]
- 0.00127 mM for 3-[7-[(2,5-dimethoxybenzyl)methylamino]heptyloxy]xanthen-9-one; Homo sapiens [Piazzi 2007]
- 0.00128 mM for N-ethyl-N-(4-[[6-(pyrrolidin-1-yl)hexyl]oxy]benzyl)ethanamine (pH and temperature not specified in the publication); Equus caballus [Yu 2010]
- 0.0013 mM for 2-[[(2Z)-2-[[(2-chlorophenyl)carbonyl]amino]-3-phenylprop-2-enoyl]oxy]-N,N,N-trimethylethanaminium iodide (pH 7.6, 25°C); Homo sapiens [Grigoryan 2008b]
- 0.00131 mM for 2-(4-hydroxy-3-methoxybenzyl)-3-oxo-N-[3-(1,2,3,4-tetrahydroacridin-9-ylamino)propyl]butanamide (pH 8.0, 37°C); Equus caballus [Liu 2017]
- 0.00131 mM for 9-O-[(3-oxo-3-p-tolylamino)propyl]-berberine bromide (in 0.1 M KH2PO4/K2HPO4 buffer (pH 8.0), at 37°C); Equus caballus [Huang 2010]
- 0.00133 mM for 1-(3-chlorobenzyl)-N-[8-(1H-indol-1-yl)octyl]piperidin-4-amine (pH 8.0, 25°C); Equus caballus [Wieckowska 2015]
- 0.00134 mM for 6-[4-[(diethylamino)methyl]phenoxy]-N,N-dipropylhexan-1-amine (pH and temperature not specified in the publication); Equus caballus [Yu 2010]
- 0.00137 mM for (-)-debromoflustramine B; Homo sapiens [Rivera-Becerril 2008]
- 0.00137 mM for N-ethyl-N-(4-[[6-(piperidin-1-yl)hexyl]oxy]benzyl)ethanamine (pH and temperature not specified in the publication); Equus caballus [Yu 2010]
- 0.00139 mM for eserine (pH 7.8, versus acetylthiocholine); Valvata piscinalis [Gagnaire 2008]
- 0.0014 mM for (3aS)-3a,8-dimethyl-1-(2-phenylethyl)-1,2,3,3a,8,8a-hexahydropyrrolo[2,3-b]indol-5-yl [4-(hexyloxy)phenyl]carbamate (pH not specified in the publication, at 37°C); Mus musculus [Takahashi 2010]
- 0.0014 mM for eserine (pH 7.8, versus butyrylthiocholine); Valvata piscinalis [Gagnaire 2008]
- 0.0014 mM for N-ethyl-N-[4-[4-(pyrrolidin-1-yl)butoxy]benzyl]ethanamine (pH and temperature not specified in the publication); Equus caballus [Yu 2010]
- 0.00143 mM for 3-[6-(benzylmethylamino)hexyloxy]xanthen-9-one; Homo sapiens [Piazzi 2007]
- 0.001437 mM for (+/-)-N-((1-benzylpiperidin-3-yl)methyl)-2-naphthamide (pH 8.0, 25°C); Homo sapiens [Kosak 2018]
- 0.0015 mM for (2E)-2-(4-hydroxy-3-methoxybenzylidene)-3-oxo-N-[6-(1,2,3,4-tetrahydroacridin-9-ylamino)hexyl]butanamide (pH 8.0, 37°C); Equus caballus [Liu 2017]
- 0.0015 mM for sarcovagenine-C; Equus caballus [Loizzo 2008]
- 0.00154 mM for N-ethyl-N-(4-[[5-(pyrrolidin-1-yl)pentyl]oxy]benzyl)ethanamine (pH and temperature not specified in the publication); Equus caballus [Yu 2010]
- 0.00155 mM for androst-4-en-3,7-dione; Equus caballus [Al-Aboudi 2008]
- 0.00156 mM for 1-(4-chloro-benzyl)-2,2-diisobutyl-2,3-dihydro-1H-quinazolin-4-one (pH and temperature not specified in the publication); Equus caballus [Sultana 2017]
- 0.0016 mM for (2E)-2-(4-hydroxybenzylidene)-3-oxo-N-[3-(1,2,3,4-tetrahydroacridin-9-ylamino)propyl]butanamide (pH 8.0, 37°C); Equus caballus [Liu 2017]
- 0.0016 mM for 6,8-dibromo-2-(4-chlorophenyl)-2-methyl-2,3-dihydroquinazolin-4(1H)-one (pH and temperature not specified in the publication); Equus caballus [Sultana 2017]
- 0.0016 mM for leufolin A; Equus caballus [Loizzo 2008]
- 0.00166 mM for 6-[4-[(diethylamino)methyl]phenoxy]-N,N-diethylhexan-1-amine (pH and temperature not specified in the publication); Equus caballus [Yu 2010]
- 0.00168 mM for 9-O-[(3-o xo-3-p-chlorophenylamino)propyl]-berberine bromide (in 0.1 M KH2PO4/K2HPO4 buffer (pH 8.0), at 37°C); Equus caballus [Huang 2010]
- 0.0017 mM for (3E)-3-[(4-[3-[diethenyl(methylidene)-l5-azanyl]propoxy]phenyl)methylidene]-2,3-dihydropyrrolo[2,1-b]quinazolin-9(1H)-one; Equus caballus [Pan 2008]
- 0.0017 mM for 2-[[(2Z)-2-[[(3-bromophenyl)carbonyl]amino]-3-phenylprop-2-enoyl]oxy]-N,N,N-trimethylethanaminium iodide (pH 7.6, 25°C); Homo sapiens [Grigoryan 2008b]
- 0.00172 mM for 1,3a,8-tris(3-methylbut-2-enyl)-1,2,3,3a,8,8a-hexahydropyrrolo[2,3-b]indole; Homo sapiens [Rivera-Becerril 2008]
- 0.00176 mM for 9-O-[3-(phenylamino)propyl]-berberine bromide (in 0.1 M KH2PO4/K2HPO4 buffer (pH 8.0), at 37°C); Equus caballus [Huang 2010]
- 0.00178 mM for 1-(3-chlorobenzyl)-N-[6-(1H-indol-1-yl)hexyl]piperidin-4-amine (pH 8.0, 25°C); Equus caballus [Wieckowska 2015]
- 0.00178 mM for 5-[4-[(diethylamino)methyl]phenoxy]-N,N-dipropylpentan-1-amine (pH and temperature not specified in the publication); Equus caballus [Yu 2010]
- 0.0018 mM for 9-O-[3-(4-chloro-phenoxyl)propyl]-berberine bromide (in 0.1 M KH2PO4/K2HPO4 buffer (pH 8.0), at 37°C); Equus caballus [Huang 2010]
- 0.00181 mM for 9-O-[3-(4-methyl-phenoxyl) propyl]-berberine bromide (in 0.1 M KH2PO4/K2HPO4 buffer (pH 8.0), at 37°C); Equus caballus [Huang 2010]
- 0.00185 mM for 3-[7-[(3-methoxybenzyl)methylamino]heptyloxy]-xanthen-9-one; Homo sapiens [Piazzi 2007]
- 0.00187 mM for (2E)-2-(4-hydroxy-3-methoxybenzylidene)-3-oxo-N-[3-(1,2,3,4-tetrahydroacridin-9-ylamino)propyl]butanamide (pH 8.0, 37°C); Equus caballus [Liu 2017]
- 0.00187 mM for 2-(8-[[1-(2-fluorobenzyl)piperidin-4-yl]amino]octyl)-1H-isoindole-1,3(2H)-dione (pH 8.0, 25°C); Equus caballus [Wieckowska 2015]
- 0.0019 mM for N,N-dibutyl-5-[4-[(diethylamino)methyl]phenoxy]pentan-1-amine (pH and temperature not specified in the publication); Equus caballus [Yu 2010]
- 0.00191 mM for 3-[3-[(2-methoxybenzyl)methylamino]propoxy]-xanthen-9-one; Homo sapiens [Piazzi 2007]
- 0.00198 mM for 2-[8-[(1-benzylpiperidin-4-yl)amino]octyl]-1H-isoindole-1,3(2H)-dione (pH 8.0, 25°C); Equus caballus [Wieckowska 2015]
- 0.002 mM for (3aS)-3a,8-dimethyl-1-(2-phenylethyl)-1,2,3,3a,8,8a-hexahydropyrrolo[2,3-b]indol-5-yl (4-phenoxyphenyl)carbamate (pH not specified in the publication, at 37°C); Mus musculus [Takahashi 2010]
- 0.00201 mM for 3-[7-[(2,3-dimethoxybenzyl)methylamino]heptyloxy]xanthen-9-one; Homo sapiens [Piazzi 2007]
- 0.00205 mM for 9-O-[3-(4-nitro-phenoxyl)butyl]-berberine bromide (in 0.1 M KH2PO4/K2HPO4 buffer (pH 8.0), at 37°C); Equus caballus [Huang 2010]
- 0.00211 mM for (2E)-2-(4-hydroxy-3-methoxybenzylidene)-3-oxo-N-[4-(1,2,3,4-tetrahydroacridin-9-ylamino)butyl]butanamide (pH 8.0, 37°C); Equus caballus [Liu 2017]
- 0.00211 mM for 3-[7-[(4-methoxybenzyl)methylamino]heptyloxy]-xanthen-9-one; Homo sapiens [Piazzi 2007]
- 0.00217 mM for 9-O-[3-(N-methyl-phenylamino)propyl]-berberine bromide (in 0.1 M KH2PO4/K2HPO4 buffer (pH 8.0), at 37°C); Equus caballus [Huang 2010]
- 0.00218 mM for 9-O-[(3-oxo-3-phenylamino)propyl]-berberine bromide (in 0.1 M KH2PO4/K2HPO4 buffer (pH 8.0), at 37°C); Equus caballus [Huang 2010]
- 0.0022 mM for 9-O-[3-(4-chloro-phenoxyl) butyl]-berberine bromide (in 0.1 M KH2PO4/K2HPO4 buffer (pH 8.0), at 37°C); Equus caballus [Huang 2010]
- 0.0022 mM for 9-O-[3-(naphthalen-2-yloxy)propyl]-berberine bromide (in 0.1 M KH2PO4/K2HPO4 buffer (pH 8.0), at 37°C); Equus caballus [Huang 2010]
- 0.0022 mM for N-ethyl-N-(4-[[6-(4-ethylpiperazin-1-yl)hexyl]oxy]benzyl)ethanamine (pH and temperature not specified in the publication); Equus caballus [Yu 2010]
- 0.00224 mM for (2E)-2-(4-hydroxybenzylidene)-3-oxo-N-[6-(1,2,3,4-tetrahydroacridin-9-ylamino)hexyl]butanamide (pH 8.0, 37°C); Equus caballus [Liu 2017]
- 0.00229 mM for 9-O-[3-(4-methoxy-phenoxyl)butyl]-berberine bromide (in 0.1 M KH2PO4/K2HPO4 buffer (pH 8.0), at 37°C); Equus caballus [Huang 2010]
- 0.0023 mM for N-[6-chloro-2,3-dihydropyrrolo[2,1-b]quinazolin-9(1H)-ylidene]-1-butanamine; Mus musculus [Decker 2008]
- 0.00232 mM for 2-(6-[[1-(4-hydroxybenzyl)piperidin-4-yl]amino]hexyl)-1H-isoindole-1,3(2H)-dione (pH 8.0, 25°C); Equus caballus [Wieckowska 2015]
- 0.00248 mM for 1-benzyl-2,2-diisobutyl-2,3-dihydro-1Hquinazolin-4-one (pH and temperature not specified in the publication); Equus caballus [Sultana 2017]
- 0.00249 mM for 3-[5-(benzylmethylamino)pentyloxy]xanthen-9-one; Homo sapiens [Piazzi 2007]
- 0.0025 mM for 1,4:3,6-dianhydro-2-O-(cyclohexylcarbamoyl)-5-O-nitro-D-threo-hexitol (pH 7.4, 37°C); Homo sapiens [Carolan 2008]
- 0.0025 mM for 2-(dimethylamino)ethyl (2Z)-2-[[(3-bromophenyl)carbonyl]amino]-3-phenylprop-2-enoate (pH 7.6, 25°C); Homo sapiens [Grigoryan 2008b]
- 0.00252 mM for N,N-dibutyl-4-[4-[(diethylamino)methyl]phenoxy]butan-1-amine (pH and temperature not specified in the publication); Equus caballus [Yu 2010]
- 0.00259 mM for rac debromoflustramine B; Homo sapiens [Rivera-Becerril 2008]
- 0.00265 mM for 3-[4-(benzylmethylamino)butoxy]xanthen-9-one; Homo sapiens [Piazzi 2007]
- 0.00273 mM for 2-(6-[[1-(3-chlorobenzyl)piperidin-4-yl]amino]hexyl)-1H-isoindole-1,3(2H)-dione (pH 8.0, 25°C); Equus caballus [Wieckowska 2015]
- 0.00274 mM for 4-[4-[(diethylamino)methyl]phenoxy]-N,N-diethylbutan-1-amine (pH and temperature not specified in the publication); Equus caballus [Yu 2010]
- 0.0028 mM for (2xi)-1,4:3,6-dianhydro-2-O-(benzylcarbamoyl)-5-O-[([[4-(heptyloxy)phenyl]carbonyl]oxy)carbonyl]-D-arabino-hexitol (pH 7.4, 37°C); Homo sapiens [Carolan 2008]
- 0.0028 mM for 2-(dimethylamino)ethyl (2Z)-3-phenyl-2-[(phenylcarbonyl)amino]prop-2-enoate (pH 7.6, 25°C); Homo sapiens [Grigoryan 2008b]
- 0.00282 mM for 9-O-[(2-pyridinium)bromide ethyl]-berberine bromide (in 0.1 M KH2PO4/K2HPO4 buffer (pH 8.0), at 37°C); Equus caballus [Huang 2010]
- 0.00283 mM for 9-O-[3-(4-nitro-phenoxyl)propyl]-berberine bromide (in 0.1 M KH2PO4/K2HPO4 buffer (pH 8.0), at 37°C); Equus caballus [Huang 2010]
- 0.00286 mM for 9-O-[3-(4-methoxy-phenoxyl)-propyl]-berberine bromide (in 0.1 M KH2PO4/K2HPO4 buffer (pH 8.0), at 37°C); Equus caballus [Huang 2010]
- 0.003 mM for (3E)-3-[(4-[2-[diethenyl(methylidene)-l5-azanyl]ethoxy]phenyl)methylidene]-2,3-dihydropyrrolo[2,1-b]quinazolin-9(1H)-one; Equus caballus [Pan 2008]
- 0.00308 mM for 6-[7-(benzylmethylamino)heptyloxy]-2,3-dimethoxyxanthen-9-one; Homo sapiens [Piazzi 2007]
- 0.00308 mM for N-ethyl-N-(4-[[5-(4-ethylpiperazin-1-yl)pentyl]oxy]benzyl)ethanamine (pH and temperature not specified in the publication); Equus caballus [Yu 2010]
- 0.0031 mM for N,N,N-trimethyl-2-([(2Z)-3-phenyl-2-[(phenylcarbonyl)amino]prop-2-enoyl]oxy)ethanaminium iodide (pH 7.6, 25°C); Homo sapiens [Grigoryan 2008b]
- 0.00312 mM for Carbaryl (inhibition of propionylthiocholine esterase activity, pH 8.0, 25°C); Diopatra neapolitana [Mennillo 2017]
- 0.0033 mM for 10-N-demethyl-10-N-(4-(4-(morpholinomethyl)phenoxy)butan-1-yl)-galanthamine (pH 7.4, 37°C); Rattus norvegicus [Jia 2008]
- 0.00338 mM for 2-(4-hydroxy-3-methoxybenzyl)-3-oxo-N-[4-(1,2,3,4-tetrahydroacridin-9-ylamino)butyl]butanamide (pH 8.0, 37°C); Equus caballus [Liu 2017]
- 0.00341 mM for 1-benzyl-N-[6-(1H-indol-1-yl)hexyl]piperidin-4-amine (pH 8.0, 25°C); Equus caballus [Wieckowska 2015]

References:
[Piazzi 2007] Piazzi, L.; Belluti, F.; Bisi, A.; Gobbi, S.; Rizzo, S.; Bartolini, M.; Andrisano, V.; Recanatini, M.; Rampa, A. Cholinesterase inhibitors: SAR and enzyme inhibitory activity of 3-[omega-(benzylmethylamino)alkoxy]xanthen-9-ones (2007), Bioorg. Med. Chem., 15, 575-585.
[Gagnaire 2008] Gagnaire, B.; Geffard, O.; Xuereb, B.; Margoum, C.; Garric, J. Cholinesterase activities as potential biomarkers: Characterization in two freshwater snails, Potamopyrgus antipodarum (Mollusca, Hydrobiidae, Smith 1889) and Valvata piscinalis (Mollusca, Valvatidae, Mueller 1774) (2008), Chemosphere, 71, 553-560.
[Decker 2008] Decker, M.; Kraus, B.; Heilmann, J. Design, synthesis and pharmacological evaluation of hybrid molecules out of quinazolinimines and lipoic acid lead to highly potent and selective butyrylcholinesterase inhibitors with antioxidant properties (2008), Bioorg. Med. Chem., 16, 4252-4261.
[Pan 2008] Pan, L.; Tan, J.H.; Hou, J.Q.; Huang, S.L.; Gu, L.Q.; Huang, Z.S. Design, synthesis and evaluation of isaindigotone derivatives as acetylcholinesterase and butyrylcholinesterase inhibitors (2008), Bioorg. Med. Chem. Lett., 18, 3790-3793.
[Grigoryan 2008b] Grigoryan, H.A.; Hambardzumyan, A.A.; Mkrtchyan, M.V.; Topuzyan, V.O.; Halebyan, G.P.; Asatryan, R.S. alpha,beta -Dehydrophenylalanine choline esters, a new class of reversible inhibitors of human acetylcholinesterase and butyrylcholinesterase (2008), Chem. -Biol. Interact., 171, 108-116.
[Rizzo 2009] Rizzo, S.; Cavalli, A.; Ceccarini, L.; Bartolini, M.; Belluti, F.; Bisi, A.; Andrisano, V.; Recanatini, M.; Rampa, A. Structure-activity relationships and binding mode in the human acetylcholinesterase active site of pseudo-irreversible inhibitors related to xanthostigmine (2009), ChemMedChem, 4, 670-679.
[Loizzo 2008] Loizzo, M.R.; Tundis, R.; Menichini, F.; Menichini, F. Natural products and their derivatives as cholinesterase inhibitors in the treatment of neurodegenerative disorders: an update (2008), Curr. Med. Chem., 15, 1209-1228.
[Rodriguez-Fuentes 2008] Rodriguez-Fuentes, G.; Armstrong, J.; Schlenk, D. Characterization of muscle cholinesterases from two demersal flatfish collected near a municipal wastewater outfall in Southern California (2008), Ecotoxicol. Environ. Saf., 69, 466-471.
[Jia 2008] Jia, P.; Sheng, R.; Zhang, J.; Fang, L.; He, Q.; Yang, B.; Hu, Y. Design, synthesis and evaluation of galanthamine derivatives as acetylcholinesterase inhibitors (2008), Eur. J. Med. Chem., 44, 772-784.
[Al-Aboudi 2008] Al-Aboudi, A.; Odeh, H.; Khalid, A.; Naz, Q.; Choudhary, M.I. Butyrylcholinesterase inhibitory activity of testosterone and some of its metabolites (2008), J. Enzyme Inhib. Med. Chem., 24, 553-558.
[Rivera-Becerril 2008] Rivera-Becerril, E.; Joseph-Nathan, P.; Perez-Alvarez, V.M.; Morales-Rios, M.S. Synthesis and biological evaluation of (-)- and (+)-debromoflustramine B and its analogues as selective butyrylcholinesterase inhibitors (2008), J. Med. Chem., 51, 5271-5284.
[Carolan 2008] Carolan, C.G.; Dillon, G.P.; Gaynor, J.M.; Reidy, S.; Ryder, S.A.; Khan, D.; Marquez, J.F.; Gilmer, J.F. Isosorbide-2-carbamate esters: potent and selective butyrylcholinesterase inhibitors (2008), J. Med. Chem., 51, 6400-6409.
[Musilek 2010] Musilek, K.; Komloova, M.; Zavadova, V.; Holas, O.; Hrabinova, M.; Pohanka, M.; Dohnal, V.; Nachon, F.; Dolezal, M.; Kuca, K.; Jung, Y.S. Preparation and in vitro screening of symmetrical bispyridinium cholinesterase inhibitors bearing different connecting linkage-initial study for Myasthenia gravis implications (2010), Bioorg. Med. Chem. Lett., 20, 1763-1766.
[Takahashi 2010] Takahashi, J.; Hijikuro, I.; Kihara, T.; Murugesh, M.; Fuse, S.; Tsumura, Y.; Akaike, A.; Niidome, T.; Takahashi, T.; Sugimoto, H. Design, synthesis and evaluation of carbamate-modified (-)-N1-phenethylnorphysostigmine derivatives as selective butyrylcholinesterase inhibitors (2010), Bioorg. Med. Chem. Lett., 20, 1721-1723.
[Schulze 2010] Schulze, M.; Siol, O.; Decker, M.; Lehmann, J. Bivalent 5,8,9,13b-tetrahydro-6H-isoquino[1,2-a]isoquinolines and -isoquinolinium salts: Novel heterocyclic templates for butyrylcholinesterase inhibitors (2010), Bioorg. Med. Chem. Lett., 20, 2946-2949.
[Yu 2010] Yu, L.; Cao, R.; Yi, W.; Yan, Q.; Chen, Z.; Ma, L.; Peng, W.; Song, H. Synthesis of 4-[(diethylamino)methyl]-phenol derivatives as novel cholinesterase inhibitors with selectivity towards butyrylcholinesterase (2010), Bioorg. Med. Chem. Lett., 20, 3254-3258.
[Korabecny 2010] Korabecny, J.; Musilek, K.; Holas, O.; Binder, J.; Zemek, F.; Marek, J.; Pohanka, M.; Opletalova, V.; Dohnal, V.; Kuca, K. Synthesis and in vitro evaluation of N-alkyl-7-methoxytacrine hydrochlorides as potential cholinesterase inhibitors in Alzheimer disease (2010), Bioorg. Med. Chem. Lett., 20, 6093-6095.
[Huang 2010] Huang, L.; Luo, Z.; He, F.; Lu, J.; Li, X. Synthesis and biological evaluation of a new series of berberine derivatives as dual inhibitors of acetylcholinesterase and butyrylcholinesterase (2010), Bioorg. Med. Chem., 18, 4475-4484.
[Chen 2011] Chen, X.; Tikhonova, I.G.; Decker, M. Probing the mid-gorge of cholinesterases with spacer-modified bivalent quinazolinimines leads to highly potent and selective butyrylcholinesterase inhibitors (2011), Bioorg. Med. Chem., 19, 1222-1235.
[Torres 2012] Torres, J.M.; Lira, A.F.; Silva, D.R.; Guzzo, L.M.; SantAnna, C.M.; Kuemmerle, A.E.; Rumjanek, V.M. Structural insights into cholinesterases inhibition by harmane beta-carbolinium derivatives: A kinetics-molecular modeling approach (2012), Phytochemistry, 81, 24-30.
[Sultana 2017] Sultana, N.; Sarfraz, M.; Tanoli, S.T.; Akram, M.S.; Sadiq, A.; Rashid, U.; Tariq, M.I. Synthesis, crystal structure determination, biological screening and docking studies of N1-substituted derivatives of 2,3-dihydroquinazolin-4(1H)-one as inhibitors of cholinesterases (2017), Bioorg. Chem., 72, 256-267 .
[Wieckowska 2015] Wieckowska, A.; Wieckowski, K.; Bajda, M.; Brus, B.; Salat, K.; Czerwinska, P.; Gobec, S.; Filipek, B.; Malawska, B. Synthesis of new N-benzylpiperidine derivatives as cholinesterase inhibitors with beta-amyloid anti-aggregation properties and beneficial effects on memory in vivo (2015), Bioorg. Med. Chem., 23, 2445-2457 .
[Liu 2017] Liu, Z.; Fang, L.; Zhang, H.; Gou, S.; Chen, L. Design, synthesis and biological evaluation of multifunctional tacrine-curcumin hybrids as new cholinesterase inhibitors with metal ions-chelating and neuroprotective property (2017), Bioorg. Med. Chem., 25, 2387-2398 .
[Rodriguez-Fuentes 2016] Rodriguez-Fuentes, G.; Marin-Lopez, V.; Hernandez-Marquez, E. Cholinesterases in Gambusia yucatana biochemical characterization and its relationship with sex and total length (2016), Bull. Environ. Contam. Toxicol., 97, 776-780 .
[Mennillo 2017] Mennillo, E.; Casu, V.; Tardelli, F.; De Marchi, L.; Freitas, R.; Pretti, C. Suitability of cholinesterase of polychaete Diopatra neapolitana as biomarker of exposure to pesticides In vitro characterization (2017), Comp. Biochem. Physiol. C, 191, 152-159 .
[Lockridge 2018] Lockridge, O.; David, E.; Schopfer, L.M.; Masson, P.; Brazzolotto, X.; Nachon, F. Purification of recombinant human butyrylcholinesterase on Hupresin? (2018), J. Chromatogr. B, 1102-1103, 109-115 .
[Kosak 2018] Kosak, U.; Brus, B.; Knez, D.; Zakelj, S.; Trontelj, J.; Pislar, A.; Sink, R.; Jukic, M.; Zivin, M.; Podkowa, A.; Nachon, F.; Brazzolotto, X.; Stojan, J.; Kos, J.; Coquelle, N.; Salat, K.; Colletier, J.P.; Gobec, S. The magic of crystal structure-based inhibitor optimization development of a butyrylcholinesterase inhibitor with picomolar affinity and in vivo activity (2018), J. Med. Chem., 61, 119-139 .
[Elsebai 2018] Elsebai, M.; Ghabbour, H.; Marzouk, A.; Salmas, R.; Orhan, I.; Senol, F. Amberboin and lipidiol X-ray crystalographic data, absolute configuration and inhibition of cholinesterase (2018), Phytochem. Lett., 27, 44-48 .